ybbB
Bacillus subtilis 168, DBTBS 4.1

Genes
Genes Synonyms Direction Genome position Function COG ID
ybbB yzbC, btr - 183414..185003 COG0614P

Operon evidence: Genome analysis
Reference: Baichoo N, et al. (2002)

Promoters

Binding factor Regulation Location Absolute position Binding seq.(cis-element) Experimental evidence
Fur Negative ND 185018..185067 TATTTGGTACAATTTTTATTGAAAATGATTATCAATTGAAAGCTTCTGAA Baichoo N, et al. (2002): FT

Terminator

No Data
